Reactions recorded in HMDB (Homo sapiens)

4',5,6,7-tetrahydroxy-3'-methoxy-2,4-dihydrospiro[1-benzopyran-3,7'-bicyclo[4.2.0]octane]-1',3',5'-trien-4-one = 3,4,5-trihydroxy-6-{4',5,7-trihydroxy-3'-methoxy-2,4-dihydrospiro[1-benzopyran-3,7'-bicyclo[4.2.0]octane]-1',3',5'-trien-4-oneoxy}oxane-2-carboxylic acid
4',5,6,7-tetrahydroxy-3'-methoxy-2,4-dihydrospiro[1-benzopyran-3,7'-bicyclo[4.2.0]octane]-1',3',5'-trien-4-one = 3,4,5-trihydroxy-6-{4',6,7-trihydroxy-3'-methoxy-2,4-dihydrospiro[1-benzopyran-3,7'-bicyclo[4.2.0]octane]-1',3',5'-trien-4-oneoxy}oxane-2-carboxylic acid
4',5,6,7-tetrahydroxy-3'-methoxy-2,4-dihydrospiro[1-benzopyran-3,7'-bicyclo[4.2.0]octane]-1',3',5'-trien-4-one = 3,4,5-trihydroxy-6-{4',5,6-trihydroxy-3'-methoxy-2,4-dihydrospiro[1-benzopyran-3,7'-bicyclo[4.2.0]octane]-1',3',5'-trien-4-oneoxy}oxane-2-carboxylic acid
4',5,6,7-tetrahydroxy-3'-methoxy-2,4-dihydrospiro[1-benzopyran-3,7'-bicyclo[4.2.0]octane]-1',3',5'-trien-4-one = 3,4,5-trihydroxy-6-{5,6,7-trihydroxy-3'-methoxy-2,4-dihydrospiro[1-benzopyran-3,7'-bicyclo[4.2.0]octane]-1',3',5'-trien-4-oneoxy}oxane-2-carboxylic acid
4',5,7,8'-tetrahydroxy-3'-methoxy-2,4-dihydrospiro[1-benzopyran-3,7'-bicyclo[4.2.0]octane]-1',3',5'-trien-4-one = 3,4,5-trihydroxy-6-{4',7,8'-trihydroxy-3'-methoxy-2,4-dihydrospiro[1-benzopyran-3,7'-bicyclo[4.2.0]octane]-1',3',5'-trien-4-oneoxy}oxane-2-carboxylic acid
4',5,7,8'-tetrahydroxy-3'-methoxy-2,4-dihydrospiro[1-benzopyran-3,7'-bicyclo[4.2.0]octane]-1',3',5'-trien-4-one = 3,4,5-trihydroxy-6-{4',5,8'-trihydroxy-3'-methoxy-2,4-dihydrospiro[1-benzopyran-3,7'-bicyclo[4.2.0]octane]-1',3',5'-trien-4-oneoxy}oxane-2-carboxylic acid
4',5,7,8'-tetrahydroxy-3'-methoxy-2,4-dihydrospiro[1-benzopyran-3,7'-bicyclo[4.2.0]octane]-1',3',5'-trien-4-one = 3,4,5-trihydroxy-6-{5,7,8'-trihydroxy-3'-methoxy-2,4-dihydrospiro[1-benzopyran-3,7'-bicyclo[4.2.0]octane]-1',3',5'-trien-4-oneoxy}oxane-2-carboxylic acid
4',5,7,8'-tetrahydroxy-3'-methoxy-2,4-dihydrospiro[1-benzopyran-3,7'-bicyclo[4.2.0]octane]-1',3',5'-trien-4-one = {4',5,7-trihydroxy-3'-methoxy-4-oxo-2,4-dihydrospiro[1-benzopyran-3,7'-bicyclo[4.2.0]octane]-1',3',5'-trien-8'-yl}oxidanesulfonic acid
2',4',5,7-tetrahydroxy-3'-methoxy-2,4-dihydrospiro[1-benzopyran-3,7'-bicyclo[4.2.0]octane]-1',3',5'-trien-4-one = 3,4,5-trihydroxy-6-{2',4',7-trihydroxy-3'-methoxy-2,4-dihydrospiro[1-benzopyran-3,7'-bicyclo[4.2.0]octane]-1',3',5'-trien-4-oneoxy}oxane-2-carboxylic acid
2',4',5,7-tetrahydroxy-3'-methoxy-2,4-dihydrospiro[1-benzopyran-3,7'-bicyclo[4.2.0]octane]-1',3',5'-trien-4-one = 3,4,5-trihydroxy-6-{2',4',5-trihydroxy-3'-methoxy-2,4-dihydrospiro[1-benzopyran-3,7'-bicyclo[4.2.0]octane]-1',3',5'-trien-4-oneoxy}oxane-2-carboxylic acid
2',4',5,7-tetrahydroxy-3'-methoxy-2,4-dihydrospiro[1-benzopyran-3,7'-bicyclo[4.2.0]octane]-1',3',5'-trien-4-one = 3,4,5-trihydroxy-6-{2',5,7-trihydroxy-3'-methoxy-2,4-dihydrospiro[1-benzopyran-3,7'-bicyclo[4.2.0]octane]-1',3',5'-trien-4-oneoxy}oxane-2-carboxylic acid
Mulberrofuran M = 6-{[8-(2,4-dihydroxybenzoyloxy)-6-(6-hydroxy-1-benzofuran-2-yl)-12-methyl-11-oxo-3,13-dioxapentacyclo[10.7.1.0²,¹⁰.0⁴,⁹.0¹⁴,¹⁹]icosa-2(10),4(9),5,7,14(19),15,17-heptaen-16-yl]oxy}-3,4,5-trihydroxyoxane-2-carboxylic acid
Mulberrofuran M = 6-({2-[8-(2,4-dihydroxybenzoyloxy)-16-hydroxy-12-methyl-11-oxo-3,13-dioxapentacyclo[10.7.1.0²,¹⁰.0⁴,⁹.0¹⁴,¹⁹]icosa-2(10),4(9),5,7,14(19),15,17-heptaen-6-yl]-1-benzofuran-6-yl}oxy)-3,4,5-trihydroxyoxane-2-carboxylic acid
Mulberrofuran M = 3,4,5-trihydroxy-6-[3-hydroxy-4-({[16-hydroxy-6-(6-hydroxy-1-benzofuran-2-yl)-12-methyl-11-oxo-3,13-dioxapentacyclo[10.7.1.0²,¹⁰.0⁴,⁹.0¹⁴,¹⁹]icosa-2(10),4(9),5,7,14(19),15,17-heptaen-8-yl]oxy}carbonyl)phenoxy]oxane-2-carboxylic acid
Mulberrofuran M = 3,4,5-trihydroxy-6-[5-hydroxy-2-({[16-hydroxy-6-(6-hydroxy-1-benzofuran-2-yl)-12-methyl-11-oxo-3,13-dioxapentacyclo[10.7.1.0²,¹⁰.0⁴,⁹.0¹⁴,¹⁹]icosa-2(10),4(9),5,7,14(19),15,17-heptaen-8-yl]oxy}carbonyl)phenoxy]oxane-2-carboxylic acid
8,16-dihydroxy-6-(6-hydroxy-1-benzofuran-2-yl)-12-methyl-3,13-dioxapentacyclo[10.7.1.0²,¹⁰.0⁴,⁹.0¹⁴,¹⁹]icosa-2(10),4,6,8,14(19),15,17-heptaen-11-one = 3,4,5-trihydroxy-6-{[16-hydroxy-6-(6-hydroxy-1-benzofuran-2-yl)-12-methyl-11-oxo-3,13-dioxapentacyclo[10.7.1.0²,¹⁰.0⁴,⁹.0¹⁴,¹⁹]icosa-2(10),4(9),5,7,14(19),15,17-heptaen-8-yl]oxy}oxane-2-carboxylic acid
8,16-dihydroxy-6-(6-hydroxy-1-benzofuran-2-yl)-12-methyl-3,13-dioxapentacyclo[10.7.1.0²,¹⁰.0⁴,⁹.0¹⁴,¹⁹]icosa-2(10),4,6,8,14(19),15,17-heptaen-11-one = 3,4,5-trihydroxy-6-{[8-hydroxy-6-(6-hydroxy-1-benzofuran-2-yl)-12-methyl-11-oxo-3,13-dioxapentacyclo[10.7.1.0²,¹⁰.0⁴,⁹.0¹⁴,¹⁹]icosa-2(10),4,6,8,14(19),15,17-heptaen-16-yl]oxy}oxane-2-carboxylic acid
8,16-dihydroxy-6-(6-hydroxy-1-benzofuran-2-yl)-12-methyl-3,13-dioxapentacyclo[10.7.1.0²,¹⁰.0⁴,⁹.0¹⁴,¹⁹]icosa-2(10),4,6,8,14(19),15,17-heptaen-11-one = 6-[(2-{8,16-dihydroxy-12-methyl-11-oxo-3,13-dioxapentacyclo[10.7.1.0²,¹⁰.0⁴,⁹.0¹⁴,¹⁹]icosa-2(10),4,6,8,14(19),15,17-heptaen-6-yl}-1-benzofuran-6-yl)oxy]-3,4,5-trihydroxyoxane-2-carboxylic acid
8,16-dihydroxy-6-(6-hydroxy-1-benzofuran-2-yl)-12-(hydroxymethyl)-3,13-dioxapentacyclo[10.7.1.0²,¹⁰.0⁴,⁹.0¹⁴,¹⁹]icosa-2(10),4,6,8,14(19),15,17-heptaen-11-one = 3,4,5-trihydroxy-6-{[16-hydroxy-6-(6-hydroxy-1-benzofuran-2-yl)-12-(hydroxymethyl)-11-oxo-3,13-dioxapentacyclo[10.7.1.0²,¹⁰.0⁴,⁹.0¹⁴,¹⁹]icosa-2(10),4(9),5,7,14(19),15,17-heptaen-8-yl]oxy}oxane-2-carboxylic acid
8,16-dihydroxy-6-(6-hydroxy-1-benzofuran-2-yl)-12-(hydroxymethyl)-3,13-dioxapentacyclo[10.7.1.0²,¹⁰.0⁴,⁹.0¹⁴,¹⁹]icosa-2(10),4,6,8,14(19),15,17-heptaen-11-one = 3,4,5-trihydroxy-6-{[8-hydroxy-6-(6-hydroxy-1-benzofuran-2-yl)-12-(hydroxymethyl)-11-oxo-3,13-dioxapentacyclo[10.7.1.0²,¹⁰.0⁴,⁹.0¹⁴,¹⁹]icosa-2(10),4,6,8,14(19),15,17-heptaen-16-yl]oxy}oxane-2-carboxylic acid
8,16-dihydroxy-6-(6-hydroxy-1-benzofuran-2-yl)-12-(hydroxymethyl)-3,13-dioxapentacyclo[10.7.1.0²,¹⁰.0⁴,⁹.0¹⁴,¹⁹]icosa-2(10),4,6,8,14(19),15,17-heptaen-11-one = 6-({2-[8,16-dihydroxy-12-(hydroxymethyl)-11-oxo-3,13-dioxapentacyclo[10.7.1.0²,¹⁰.0⁴,⁹.0¹⁴,¹⁹]icosa-2(10),4,6,8,14(19),15,17-heptaen-6-yl]-1-benzofuran-6-yl}oxy)-3,4,5-trihydroxyoxane-2-carboxylic acid
8,16-dihydroxy-6-(6-hydroxy-1-benzofuran-2-yl)-12-(hydroxymethyl)-3,13-dioxapentacyclo[10.7.1.0²,¹⁰.0⁴,⁹.0¹⁴,¹⁹]icosa-2(10),4,6,8,14(19),15,17-heptaen-11-one = {[8,16-dihydroxy-6-(6-hydroxy-1-benzofuran-2-yl)-11-oxo-3,13-dioxapentacyclo[10.7.1.0²,¹⁰.0⁴,⁹.0¹⁴,¹⁹]icosa-2(10),4,6,8,14(19),15,17-heptaen-12-yl]methoxy}sulfonic acid
8,16,17-trihydroxy-6-(6-hydroxy-1-benzofuran-2-yl)-12-methyl-3,13-dioxapentacyclo[10.7.1.0²,¹⁰.0⁴,⁹.0¹⁴,¹⁹]icosa-2(10),4,6,8,14(19),15,17-heptaen-11-one = 6-{[8,16-dihydroxy-6-(6-hydroxy-1-benzofuran-2-yl)-12-methyl-11-oxo-3,13-dioxapentacyclo[10.7.1.0²,¹⁰.0⁴,⁹.0¹⁴,¹⁹]icosa-2(10),4,6,8,14,16,18-heptaen-17-yl]oxy}-3,4,5-trihydroxyoxane-2-carboxylic acid
8,16,17-trihydroxy-6-(6-hydroxy-1-benzofuran-2-yl)-12-methyl-3,13-dioxapentacyclo[10.7.1.0²,¹⁰.0⁴,⁹.0¹⁴,¹⁹]icosa-2(10),4,6,8,14(19),15,17-heptaen-11-one = 6-{[16,17-dihydroxy-6-(6-hydroxy-1-benzofuran-2-yl)-12-methyl-11-oxo-3,13-dioxapentacyclo[10.7.1.0²,¹⁰.0⁴,⁹.0¹⁴,¹⁹]icosa-2(10),4(9),5,7,14(19),15,17-heptaen-8-yl]oxy}-3,4,5-trihydroxyoxane-2-carboxylic acid
8,16,17-trihydroxy-6-(6-hydroxy-1-benzofuran-2-yl)-12-methyl-3,13-dioxapentacyclo[10.7.1.0²,¹⁰.0⁴,⁹.0¹⁴,¹⁹]icosa-2(10),4,6,8,14(19),15,17-heptaen-11-one = 6-{[8,17-dihydroxy-6-(6-hydroxy-1-benzofuran-2-yl)-12-methyl-11-oxo-3,13-dioxapentacyclo[10.7.1.0²,¹⁰.0⁴,⁹.0¹⁴,¹⁹]icosa-2(10),4,6,8,14,16,18-heptaen-16-yl]oxy}-3,4,5-trihydroxyoxane-2-carboxylic acid
8,16,17-trihydroxy-6-(6-hydroxy-1-benzofuran-2-yl)-12-methyl-3,13-dioxapentacyclo[10.7.1.0²,¹⁰.0⁴,⁹.0¹⁴,¹⁹]icosa-2(10),4,6,8,14(19),15,17-heptaen-11-one = 3,4,5-trihydroxy-6-[(2-{8,16,17-trihydroxy-12-methyl-11-oxo-3,13-dioxapentacyclo[10.7.1.0²,¹⁰.0⁴,⁹.0¹⁴,¹⁹]icosa-2(10),4,6,8,14(19),15,17-heptaen-6-yl}-1-benzofuran-6-yl)oxy]oxane-2-carboxylic acid
6-(5,6-dihydroxy-1-benzofuran-2-yl)-8,16-dihydroxy-12-methyl-3,13-dioxapentacyclo[10.7.1.0²,¹⁰.0⁴,⁹.0¹⁴,¹⁹]icosa-2(10),4,6,8,14(19),15,17-heptaen-11-one = 6-[(2-{8,16-dihydroxy-12-methyl-11-oxo-3,13-dioxapentacyclo[10.7.1.0²,¹⁰.0⁴,⁹.0¹⁴,¹⁹]icosa-2(10),4,6,8,14(19),15,17-heptaen-6-yl}-6-hydroxy-1-benzofuran-5-yl)oxy]-3,4,5-trihydroxyoxane-2-carboxylic acid
6-(5,6-dihydroxy-1-benzofuran-2-yl)-8,16-dihydroxy-12-methyl-3,13-dioxapentacyclo[10.7.1.0²,¹⁰.0⁴,⁹.0¹⁴,¹⁹]icosa-2(10),4,6,8,14(19),15,17-heptaen-11-one = 6-{[6-(5,6-dihydroxy-1-benzofuran-2-yl)-16-hydroxy-12-methyl-11-oxo-3,13-dioxapentacyclo[10.7.1.0²,¹⁰.0⁴,⁹.0¹⁴,¹⁹]icosa-2(10),4(9),5,7,14(19),15,17-heptaen-8-yl]oxy}-3,4,5-trihydroxyoxane-2-carboxylic acid
6-(5,6-dihydroxy-1-benzofuran-2-yl)-8,16-dihydroxy-12-methyl-3,13-dioxapentacyclo[10.7.1.0²,¹⁰.0⁴,⁹.0¹⁴,¹⁹]icosa-2(10),4,6,8,14(19),15,17-heptaen-11-one = 6-{[6-(5,6-dihydroxy-1-benzofuran-2-yl)-8-hydroxy-12-methyl-11-oxo-3,13-dioxapentacyclo[10.7.1.0²,¹⁰.0⁴,⁹.0¹⁴,¹⁹]icosa-2(10),4,6,8,14(19),15,17-heptaen-16-yl]oxy}-3,4,5-trihydroxyoxane-2-carboxylic acid
6-(5,6-dihydroxy-1-benzofuran-2-yl)-8,16-dihydroxy-12-methyl-3,13-dioxapentacyclo[10.7.1.0²,¹⁰.0⁴,⁹.0¹⁴,¹⁹]icosa-2(10),4,6,8,14(19),15,17-heptaen-11-one = 6-[(2-{8,16-dihydroxy-12-methyl-11-oxo-3,13-dioxapentacyclo[10.7.1.0²,¹⁰.0⁴,⁹.0¹⁴,¹⁹]icosa-2(10),4,6,8,14(19),15,17-heptaen-6-yl}-5-hydroxy-1-benzofuran-6-yl)oxy]-3,4,5-trihydroxyoxane-2-carboxylic acid
7,8,16-trihydroxy-6-(6-hydroxy-1-benzofuran-2-yl)-12-methyl-3,13-dioxapentacyclo[10.7.1.0²,¹⁰.0⁴,⁹.0¹⁴,¹⁹]icosa-2(10),4(9),5,7,14(19),15,17-heptaen-11-one = 6-{[8,16-dihydroxy-6-(6-hydroxy-1-benzofuran-2-yl)-12-methyl-11-oxo-3,13-dioxapentacyclo[10.7.1.0²,¹⁰.0⁴,⁹.0¹⁴,¹⁹]icosa-2(10),4(9),5,7,14(19),15,17-heptaen-7-yl]oxy}-3,4,5-trihydroxyoxane-2-carboxylic acid
7,8,16-trihydroxy-6-(6-hydroxy-1-benzofuran-2-yl)-12-methyl-3,13-dioxapentacyclo[10.7.1.0²,¹⁰.0⁴,⁹.0¹⁴,¹⁹]icosa-2(10),4(9),5,7,14(19),15,17-heptaen-11-one = 6-{[7,16-dihydroxy-6-(6-hydroxy-1-benzofuran-2-yl)-12-methyl-11-oxo-3,13-dioxapentacyclo[10.7.1.0²,¹⁰.0⁴,⁹.0¹⁴,¹⁹]icosa-2(10),4(9),5,7,14(19),15,17-heptaen-8-yl]oxy}-3,4,5-trihydroxyoxane-2-carboxylic acid
7,8,16-trihydroxy-6-(6-hydroxy-1-benzofuran-2-yl)-12-methyl-3,13-dioxapentacyclo[10.7.1.0²,¹⁰.0⁴,⁹.0¹⁴,¹⁹]icosa-2(10),4(9),5,7,14(19),15,17-heptaen-11-one = 6-{[7,8-dihydroxy-6-(6-hydroxy-1-benzofuran-2-yl)-12-methyl-11-oxo-3,13-dioxapentacyclo[10.7.1.0²,¹⁰.0⁴,⁹.0¹⁴,¹⁹]icosa-2(10),4(9),5,7,14(19),15,17-heptaen-16-yl]oxy}-3,4,5-trihydroxyoxane-2-carboxylic acid
7,8,16-trihydroxy-6-(6-hydroxy-1-benzofuran-2-yl)-12-methyl-3,13-dioxapentacyclo[10.7.1.0²,¹⁰.0⁴,⁹.0¹⁴,¹⁹]icosa-2(10),4(9),5,7,14(19),15,17-heptaen-11-one = 3,4,5-trihydroxy-6-[(2-{7,8,16-trihydroxy-12-methyl-11-oxo-3,13-dioxapentacyclo[10.7.1.0²,¹⁰.0⁴,⁹.0¹⁴,¹⁹]icosa-2(10),4(9),5,7,14(19),15,17-heptaen-6-yl}-1-benzofuran-6-yl)oxy]oxane-2-carboxylic acid
6-(6,7-dihydroxy-1-benzofuran-2-yl)-8,16-dihydroxy-12-methyl-3,13-dioxapentacyclo[10.7.1.0²,¹⁰.0⁴,⁹.0¹⁴,¹⁹]icosa-2(10),4,6,8,14(19),15,17-heptaen-11-one = 6-[(2-{8,16-dihydroxy-12-methyl-11-oxo-3,13-dioxapentacyclo[10.7.1.0²,¹⁰.0⁴,⁹.0¹⁴,¹⁹]icosa-2(10),4,6,8,14(19),15,17-heptaen-6-yl}-6-hydroxy-1-benzofuran-7-yl)oxy]-3,4,5-trihydroxyoxane-2-carboxylic acid
6-(6,7-dihydroxy-1-benzofuran-2-yl)-8,16-dihydroxy-12-methyl-3,13-dioxapentacyclo[10.7.1.0²,¹⁰.0⁴,⁹.0¹⁴,¹⁹]icosa-2(10),4,6,8,14(19),15,17-heptaen-11-one = 6-{[6-(6,7-dihydroxy-1-benzofuran-2-yl)-16-hydroxy-12-methyl-11-oxo-3,13-dioxapentacyclo[10.7.1.0²,¹⁰.0⁴,⁹.0¹⁴,¹⁹]icosa-2(10),4(9),5,7,14(19),15,17-heptaen-8-yl]oxy}-3,4,5-trihydroxyoxane-2-carboxylic acid
6-(6,7-dihydroxy-1-benzofuran-2-yl)-8,16-dihydroxy-12-methyl-3,13-dioxapentacyclo[10.7.1.0²,¹⁰.0⁴,⁹.0¹⁴,¹⁹]icosa-2(10),4,6,8,14(19),15,17-heptaen-11-one = 6-{[6-(6,7-dihydroxy-1-benzofuran-2-yl)-8-hydroxy-12-methyl-11-oxo-3,13-dioxapentacyclo[10.7.1.0²,¹⁰.0⁴,⁹.0¹⁴,¹⁹]icosa-2(10),4,6,8,14(19),15,17-heptaen-16-yl]oxy}-3,4,5-trihydroxyoxane-2-carboxylic acid
6-(6,7-dihydroxy-1-benzofuran-2-yl)-8,16-dihydroxy-12-methyl-3,13-dioxapentacyclo[10.7.1.0²,¹⁰.0⁴,⁹.0¹⁴,¹⁹]icosa-2(10),4,6,8,14(19),15,17-heptaen-11-one = 6-[(2-{8,16-dihydroxy-12-methyl-11-oxo-3,13-dioxapentacyclo[10.7.1.0²,¹⁰.0⁴,⁹.0¹⁴,¹⁹]icosa-2(10),4,6,8,14(19),15,17-heptaen-6-yl}-7-hydroxy-1-benzofuran-6-yl)oxy]-3,4,5-trihydroxyoxane-2-carboxylic acid
8,15,16-trihydroxy-6-(6-hydroxy-1-benzofuran-2-yl)-12-methyl-3,13-dioxapentacyclo[10.7.1.0²,¹⁰.0⁴,⁹.0¹⁴,¹⁹]icosa-2(10),4,6,8,14(19),15,17-heptaen-11-one = 6-{[8,16-dihydroxy-6-(6-hydroxy-1-benzofuran-2-yl)-12-methyl-11-oxo-3,13-dioxapentacyclo[10.7.1.0²,¹⁰.0⁴,⁹.0¹⁴,¹⁹]icosa-2(10),4,6,8,14(19),15,17-heptaen-15-yl]oxy}-3,4,5-trihydroxyoxane-2-carboxylic acid
8,15,16-trihydroxy-6-(6-hydroxy-1-benzofuran-2-yl)-12-methyl-3,13-dioxapentacyclo[10.7.1.0²,¹⁰.0⁴,⁹.0¹⁴,¹⁹]icosa-2(10),4,6,8,14(19),15,17-heptaen-11-one = 6-{[15,16-dihydroxy-6-(6-hydroxy-1-benzofuran-2-yl)-12-methyl-11-oxo-3,13-dioxapentacyclo[10.7.1.0²,¹⁰.0⁴,⁹.0¹⁴,¹⁹]icosa-2(10),4(9),5,7,14(19),15,17-heptaen-8-yl]oxy}-3,4,5-trihydroxyoxane-2-carboxylic acid
8,15,16-trihydroxy-6-(6-hydroxy-1-benzofuran-2-yl)-12-methyl-3,13-dioxapentacyclo[10.7.1.0²,¹⁰.0⁴,⁹.0¹⁴,¹⁹]icosa-2(10),4,6,8,14(19),15,17-heptaen-11-one = 6-{[8,15-dihydroxy-6-(6-hydroxy-1-benzofuran-2-yl)-12-methyl-11-oxo-3,13-dioxapentacyclo[10.7.1.0²,¹⁰.0⁴,⁹.0¹⁴,¹⁹]icosa-2(10),4,6,8,14(19),15,17-heptaen-16-yl]oxy}-3,4,5-trihydroxyoxane-2-carboxylic acid
8,15,16-trihydroxy-6-(6-hydroxy-1-benzofuran-2-yl)-12-methyl-3,13-dioxapentacyclo[10.7.1.0²,¹⁰.0⁴,⁹.0¹⁴,¹⁹]icosa-2(10),4,6,8,14(19),15,17-heptaen-11-one = 3,4,5-trihydroxy-6-[(2-{8,15,16-trihydroxy-12-methyl-11-oxo-3,13-dioxapentacyclo[10.7.1.0²,¹⁰.0⁴,⁹.0¹⁴,¹⁹]icosa-2(10),4,6,8,14(19),15,17-heptaen-6-yl}-1-benzofuran-6-yl)oxy]oxane-2-carboxylic acid
6-(4,6-dihydroxy-1-benzofuran-2-yl)-8,16-dihydroxy-12-methyl-3,13-dioxapentacyclo[10.7.1.0²,¹⁰.0⁴,⁹.0¹⁴,¹⁹]icosa-2(10),4,6,8,14(19),15,17-heptaen-11-one = 6-[(2-{8,16-dihydroxy-12-methyl-11-oxo-3,13-dioxapentacyclo[10.7.1.0²,¹⁰.0⁴,⁹.0¹⁴,¹⁹]icosa-2(10),4,6,8,14(19),15,17-heptaen-6-yl}-6-hydroxy-1-benzofuran-4-yl)oxy]-3,4,5-trihydroxyoxane-2-carboxylic acid
6-(4,6-dihydroxy-1-benzofuran-2-yl)-8,16-dihydroxy-12-methyl-3,13-dioxapentacyclo[10.7.1.0²,¹⁰.0⁴,⁹.0¹⁴,¹⁹]icosa-2(10),4,6,8,14(19),15,17-heptaen-11-one = 6-{[6-(4,6-dihydroxy-1-benzofuran-2-yl)-16-hydroxy-12-methyl-11-oxo-3,13-dioxapentacyclo[10.7.1.0²,¹⁰.0⁴,⁹.0¹⁴,¹⁹]icosa-2(10),4(9),5,7,14(19),15,17-heptaen-8-yl]oxy}-3,4,5-trihydroxyoxane-2-carboxylic acid
6-(4,6-dihydroxy-1-benzofuran-2-yl)-8,16-dihydroxy-12-methyl-3,13-dioxapentacyclo[10.7.1.0²,¹⁰.0⁴,⁹.0¹⁴,¹⁹]icosa-2(10),4,6,8,14(19),15,17-heptaen-11-one = 6-{[6-(4,6-dihydroxy-1-benzofuran-2-yl)-8-hydroxy-12-methyl-11-oxo-3,13-dioxapentacyclo[10.7.1.0²,¹⁰.0⁴,⁹.0¹⁴,¹⁹]icosa-2(10),4,6,8,14(19),15,17-heptaen-16-yl]oxy}-3,4,5-trihydroxyoxane-2-carboxylic acid
6-(4,6-dihydroxy-1-benzofuran-2-yl)-8,16-dihydroxy-12-methyl-3,13-dioxapentacyclo[10.7.1.0²,¹⁰.0⁴,⁹.0¹⁴,¹⁹]icosa-2(10),4,6,8,14(19),15,17-heptaen-11-one = 6-[(2-{8,16-dihydroxy-12-methyl-11-oxo-3,13-dioxapentacyclo[10.7.1.0²,¹⁰.0⁴,⁹.0¹⁴,¹⁹]icosa-2(10),4,6,8,14(19),15,17-heptaen-6-yl}-4-hydroxy-1-benzofuran-6-yl)oxy]-3,4,5-trihydroxyoxane-2-carboxylic acid
8,16,18-trihydroxy-6-(6-hydroxy-1-benzofuran-2-yl)-12-methyl-3,13-dioxapentacyclo[10.7.1.0²,¹⁰.0⁴,⁹.0¹⁴,¹⁹]icosa-2(10),4,6,8,14,16,18-heptaen-11-one = 6-{[8,16-dihydroxy-6-(6-hydroxy-1-benzofuran-2-yl)-12-methyl-11-oxo-3,13-dioxapentacyclo[10.7.1.0²,¹⁰.0⁴,⁹.0¹⁴,¹⁹]icosa-2(10),4,6,8,14,16,18-heptaen-18-yl]oxy}-3,4,5-trihydroxyoxane-2-carboxylic acid
8,16,18-trihydroxy-6-(6-hydroxy-1-benzofuran-2-yl)-12-methyl-3,13-dioxapentacyclo[10.7.1.0²,¹⁰.0⁴,⁹.0¹⁴,¹⁹]icosa-2(10),4,6,8,14,16,18-heptaen-11-one = 6-{[16,18-dihydroxy-6-(6-hydroxy-1-benzofuran-2-yl)-12-methyl-11-oxo-3,13-dioxapentacyclo[10.7.1.0²,¹⁰.0⁴,⁹.0¹⁴,¹⁹]icosa-2(10),4(9),5,7,14,16,18-heptaen-8-yl]oxy}-3,4,5-trihydroxyoxane-2-carboxylic acid
8,16,18-trihydroxy-6-(6-hydroxy-1-benzofuran-2-yl)-12-methyl-3,13-dioxapentacyclo[10.7.1.0²,¹⁰.0⁴,⁹.0¹⁴,¹⁹]icosa-2(10),4,6,8,14,16,18-heptaen-11-one = 6-{[8,18-dihydroxy-6-(6-hydroxy-1-benzofuran-2-yl)-12-methyl-11-oxo-3,13-dioxapentacyclo[10.7.1.0²,¹⁰.0⁴,⁹.0¹⁴,¹⁹]icosa-2(10),4,6,8,14,16,18-heptaen-16-yl]oxy}-3,4,5-trihydroxyoxane-2-carboxylic acid
8,16,18-trihydroxy-6-(6-hydroxy-1-benzofuran-2-yl)-12-methyl-3,13-dioxapentacyclo[10.7.1.0²,¹⁰.0⁴,⁹.0¹⁴,¹⁹]icosa-2(10),4,6,8,14,16,18-heptaen-11-one = 3,4,5-trihydroxy-6-[(2-{8,16,18-trihydroxy-12-methyl-11-oxo-3,13-dioxapentacyclo[10.7.1.0²,¹⁰.0⁴,⁹.0¹⁴,¹⁹]icosa-2(10),4,6,8,14,16,18-heptaen-6-yl}-1-benzofuran-6-yl)oxy]oxane-2-carboxylic acid
4-[(3,6-dihydroxy-5,5,8a-trimethyl-2-methylidene-decahydronaphthalen-1-yl)methoxy]-2H-chromen-2-one = 3,4,5-trihydroxy-6-[(7-hydroxy-4a,8,8-trimethyl-3-methylidene-4-{[(2-oxo-2H-chromen-4-yl)oxy]methyl}-decahydronaphthalen-2-yl)oxy]oxane-2-carboxylic acid
4-[(3,6-dihydroxy-5,5,8a-trimethyl-2-methylidene-decahydronaphthalen-1-yl)methoxy]-2H-chromen-2-one = 3,4,5-trihydroxy-6-[(7-hydroxy-1,1,4a-trimethyl-6-methylidene-5-{[(2-oxo-2H-chromen-4-yl)oxy]methyl}-decahydronaphthalen-2-yl)oxy]oxane-2-carboxylic acid
4-[(1,6-dihydroxy-5,5,8a-trimethyl-2-methylidene-decahydronaphthalen-1-yl)methoxy]-2H-chromen-2-one = 3,4,5-trihydroxy-6-[(6-hydroxy-5,5,8a-trimethyl-2-methylidene-1-{[(2-oxo-2H-chromen-4-yl)oxy]methyl}-decahydronaphthalen-1-yl)oxy]oxane-2-carboxylic acid
4-[(1,6-dihydroxy-5,5,8a-trimethyl-2-methylidene-decahydronaphthalen-1-yl)methoxy]-2H-chromen-2-one = 3,4,5-trihydroxy-6-[(5-hydroxy-1,1,4a-trimethyl-6-methylidene-5-{[(2-oxo-2H-chromen-4-yl)oxy]methyl}-decahydronaphthalen-2-yl)oxy]oxane-2-carboxylic acid
6-hydroxy-4-[(6-hydroxy-5,5,8a-trimethyl-2-methylidene-decahydronaphthalen-1-yl)methoxy]-2H-chromen-2-one = 3,4,5-trihydroxy-6-({4-[(6-hydroxy-5,5,8a-trimethyl-2-methylidene-decahydronaphthalen-1-yl)methoxy]-2-oxo-2H-chromen-6-yl}oxy)oxane-2-carboxylic acid
6-hydroxy-4-[(6-hydroxy-5,5,8a-trimethyl-2-methylidene-decahydronaphthalen-1-yl)methoxy]-2H-chromen-2-one = (5-{[(6-hydroxy-2-oxo-2H-chromen-4-yl)oxy]methyl}-1,1,4a-trimethyl-6-methylidene-decahydronaphthalen-2-yl)oxidanesulfonic acid
7-hydroxy-4-[(6-hydroxy-5,5,8a-trimethyl-2-methylidene-decahydronaphthalen-1-yl)methoxy]-2H-chromen-2-one = 3,4,5-trihydroxy-6-({4-[(6-hydroxy-5,5,8a-trimethyl-2-methylidene-decahydronaphthalen-1-yl)methoxy]-2-oxo-2H-chromen-7-yl}oxy)oxane-2-carboxylic acid
7-hydroxy-4-[(6-hydroxy-5,5,8a-trimethyl-2-methylidene-decahydronaphthalen-1-yl)methoxy]-2H-chromen-2-one = (5-{[(7-hydroxy-2-oxo-2H-chromen-4-yl)oxy]methyl}-1,1,4a-trimethyl-6-methylidene-decahydronaphthalen-2-yl)oxidanesulfonic acid
4-[(4a,6-dihydroxy-5,5,8a-trimethyl-2-methylidene-decahydronaphthalen-1-yl)methoxy]-2H-chromen-2-one = 3,4,5-trihydroxy-6-[(6-hydroxy-5,5,8a-trimethyl-2-methylidene-1-{[(2-oxo-2H-chromen-4-yl)oxy]methyl}-decahydronaphthalen-4a-yl)oxy]oxane-2-carboxylic acid
4-[(4a,6-dihydroxy-5,5,8a-trimethyl-2-methylidene-decahydronaphthalen-1-yl)methoxy]-2H-chromen-2-one = 6-[(8a-hydroxy-1,1,4a-trimethyl-6-methylidene-5-{[(2-oxo-2H-chromen-4-yl)oxy]methyl}-decahydronaphthalen-2-yl)oxy]-3,4,5-trihydroxyoxane-2-carboxylic acid